Diagram illustrating the current knowledge and existing gaps in our understanding of the complicated interactions between different toxA-regulatory genes
Role of Vfr in regulating exotoxin A production by Pseudomonas aeruginosa. Marko Davinic, et al. Microbiology. 2009 Jul;155(Pt 7):2265-2273. PMC2888118, F7

(a) Diagram illustrating the current knowledge and existing gaps in our understanding of the complicated interactions between different toxA-regulatory genes. (b, c) Modification of (a) based on the results obtained in the present study. (b) Interactions between the toxA-regulatory genes under iron-deficient conditions. (c) Interactions of these genes under iron-sufficient conditions. ? indicates a previously undetermined mechanism of regulation; a dotted arrow indicates a potential regulatory pathway based only on DNA-binding studies with the PvdS–RNAP complex and the toxA upstream region. cRNAP, Core RNA polymerase; σV, any sigma factor other than PvdS.
